Reaction: acetyl-CoA (MNXM1104266) + pyruvate (MNXM23) + H2O (WATER) = (3R)-citramalate (MNXM1107724) + H(+) (MNXM1) + CoA (MNXM727276)
Mass and charge balanced.
Compounds:
- acetyl-CoA (MNXM1104266; chebi:57288), C23H34N7O17P3S, charge -4, SMILES CC(=O)SCCNC(=O)CCNC(=O)[C@H](O)C(C)(C)COP(=O)([O-])OP(=O)([O-])OC[C@H]1O[C@@H](N2C=NC3=C2N=CN=C3N)[C@H](O)[C@@H]1OP(=O)([O-])[O-]
- pyruvate (MNXM23; chebi:15361), C3H3O3, charge -1, SMILES CC(=O)C(=O)[O-]
- H2O (WATER; mnx:WATER), H2O, charge 0, SMILES [H]O[H]
- (3R)-citramalate (MNXM1107724; chebi:30934), C5H6O5, charge -2, SMILES C[C@@](O)(CC(=O)[O-])C(=O)[O-]
- H(+) (MNXM1; mnx:PROTON), H, charge 1, SMILES [H+]
- CoA (MNXM727276; chebi:57287), C21H32N7O16P3S, charge -4, SMILES CC(C)(COP(=O)([O-])OP(=O)([O-])OC[C@H]1O[C@@H](N2C=NC3=C2N=CN=C3N)[C@H](O)[C@@H]1OP(=O)([O-])[O-])[C@@H](O)C(=O)NCCC(=O)NCCS

The same reaction in each source database:
- KEGG: Acetyl-CoA + Pyruvate + H2O <=> (R)-2-Methylmalate + CoA
- MetaCyc: acetyl-CoA + pyruvate + H2O => H+ + (R)-citramalate + coenzyme A
- Rhea: pyruvate + acetyl-CoA + H2O = (3R)-citramalate + CoA + H(+)
- SABIO-RK: Pyruvate + H2O + Acetyl-CoA = Coenzyme A + D-Citramalate
- ModelSEED: H2O + Pyruvate + Acetyl-CoA = CoA + H+ + D-Citramalate

Names: R07399; (R)-citramalate synthase; CimA; rxn944_p; 2-isopropylmalate synthase
EC numbers: 2.3.1.182 (Transferred entry: 2.3.3.21); 2.3.3.13 (2-isopropylmalate synthase); 2.3.3.21 ((R)-citramalate synthase)
Source identifiers: KEGG R07399, MetaCyc RXN-7743, Rhea 19045, SABIO-RK 9043, ModelSEED rxn05109, ModelSEED rxn31994
MetaNetX MNXR149906
